Causal activity model. Organism: Danio rerio.

1. activity of sox2 [mutant phenotype: PMID 32292330]
   is causally upstream of or within spinal cord motor neuron differentiation [mutant phenotype: PMID 32292330]

2. activity of sox2 [mutant phenotype: PMID 32292330]
   is causally upstream of or within regulation of motor neuron axon guidance [mutant phenotype: PMID 32292330]
Other statements:
- molecular_function
- regulation of motor neuron axon guidance
- sox2
- spinal cord motor neuron differentiation

Gene products: sox2

Model: Spinal cord motor neuron differentiation enabled by sox2 Drer